methylxanthine
Homo sapiens, Comparative Toxicogenomics Database, MeSH C008514

Interactions in context:
- methylxanthine inhibits the reaction [Dronabinol results in increased expression of TGFB1 protein] (PMID 11779138)
